Complex: Exocyst
Organism: Drosophila melanogaster
Complex Portal accession: CPX-2465

Recruited to sites of active exocytosis and membrane expansion, where it mediates the tethering of secretory vesicles to the plasma membrane in preparation for soluble N-ethylmaleimide-sensitive factor (NSF) attachment protein receptor (SNARE)-mediated membrane fusion. The targeting of secretory vesicles to the plasma membrane involves direct interactions of the Exocyst with PI(4,5)P2. In addition, a number of small GTP-binding proteins interact with components of the exocyst and regulate the assembly, localization, and function of this complex.

Gene Ontology: exocyst (GO:0000145); mitotic cytokinesis (GO:0000281); phosphatidylinositol-4,5-bisphosphate binding (GO:0005546); vesicle docking involved in exocytosis (GO:0006904); membrane fission (GO:0090148); vesicle tethering involved in exocytosis (GO:0090522)

Components:
- Exo84 (UniProt Q7KRZ3)
- Sec6 (Exocyst complex component 3, UniProt Q9V8K2)
- Sec15 (Exocyst complex component 6, UniProt Q9VDE6)
- Sec8 (Exocyst complex component 4, UniProt Q9VNH6)
- Sec5 (Exocyst complex component 2, UniProt Q9VQQ9)
- Exo70 (Exocyst complex component 7, UniProt Q9VSJ8)
- Sec3 (Exocyst complex component 1, UniProt Q9VVG4)
- Sec10 (Exocyst complex component 5, UniProt Q9XTM1)

Evidence: biological system reconstruction evidence based on inference from background scientific knowledge used in manual assertion (ECO:0005547)
References: PMID 22420621, PMID 25453831